MNXR167414: reaction in the MetaNetX namespace

Reaction: 1-hexadecanoylglycerol + (9Z)-octadecenoyl-CoA = 1-hexadecanoyl-2-(9Z-octadecenoyl)-glycerol + CoA
Mass and charge balanced.
Compounds:
- 1-hexadecanoylglycerol (MNXM1107664; chebi:69081), C19H38O4, charge 0, SMILES CCCCCCCCCCCCCCCC(=O)OCC(O)CO
- (9Z)-octadecenoyl-CoA (MNXM1364155; chebi:57387), C39H64N7O17P3S, charge -4, SMILES CCCCCCCC/C=C\CCCCCCCC(=O)SCCNC(=O)CCNC(=O)[C@H](O)C(C)(C)COP(=O)([O-])OP(=O)([O-])OC[C@H]1O[C@@H](N2C=NC3=C2N=CN=C3N)[C@H](O)[C@@H]1OP(=O)([O-])[O-]
- 1-hexadecanoyl-2-(9Z-octadecenoyl)-glycerol (MNXM1368173; chebi:75585), C37H70O5, charge 0, SMILES CCCCCCCC/C=C\CCCCCCCC(=O)OC(CO)COC(=O)CCCCCCCCCCCCCCC
- CoA (MNXM727276; chebi:57287), C21H32N7O16P3S, charge -4, SMILES CC(C)(COP(=O)([O-])OP(=O)([O-])OC[C@H]1O[C@@H](N2C=NC3=C2N=CN=C3N)[C@H](O)[C@@H]1OP(=O)([O-])[O-])[C@@H](O)C(=O)NCCC(=O)NCCS

The same reaction in each source database:
- Rhea 38123: 1-hexadecanoylglycerol + (9Z)-octadecenoyl-CoA = 1-hexadecanoyl-2-(9Z-octadecenoyl)-glycerol + CoA
